CRELD1 (cysteine-rich with EGF-like domains 1)
Signalling relations curated in SPIKE. Organism: Homo sapiens.

- Interacts with: ITGB3BP (Y2H) [PMID 16169070, 17145710]; EIF6 (IP) [PMID 16169070]; PTN (IP) [PMID 16169070, 16713569]; ATP5MF (IP) [PMID 16169070]; POLA2 (IP) [PMID 16169070]; EEF1G (IP) [PMID 16169070]; COPS6 (IP) [PMID 16169070]; GDF9 (IP) [PMID 16169070]; SUMO2 (Y2H) [PMID 16169070, 17145710]; SETDB1 (IP) [PMID 16169070]; KAT5 (IP) [PMID 16169070]